IFN-I signalling
Organism: Homo sapiens
Source: CellChatDB v2

Ligand -> receptor pairs (+ joins subunits):
1. IFNB1 -> IFNAR1+IFNAR2 (secreted signaling; KEGG: hsa04060)
2. IFNW1 -> IFNAR1+IFNAR2 (secreted signaling; KEGG: hsa04060)
3. IFNK -> IFNAR1+IFNAR2 (secreted signaling; KEGG: hsa04060)
4. IFNE -> IFNAR1+IFNAR2 (secreted signaling; KEGG: hsa04060)
5. IFNA1 -> IFNAR1+IFNAR2 (secreted signaling; KEGG: hsa04060)
6. IFNA2 -> IFNAR1+IFNAR2 (secreted signaling; KEGG: hsa04060)
7. IFNA4 -> IFNAR1+IFNAR2 (secreted signaling; KEGG: hsa04060)
8. IFNA5 -> IFNAR1+IFNAR2 (secreted signaling; KEGG: hsa04060)
9. IFNA6 -> IFNAR1+IFNAR2 (secreted signaling; KEGG: hsa04060)
10. IFNA7 -> IFNAR1+IFNAR2 (secreted signaling; KEGG: hsa04060)
11. IFNA8 -> IFNAR1+IFNAR2 (secreted signaling; KEGG: hsa04060)
12. IFNA10 -> IFNAR1+IFNAR2 (secreted signaling; KEGG: hsa04060)
13. IFNA13 -> IFNAR1+IFNAR2 (secreted signaling; KEGG: hsa04060)
14. IFNA14 -> IFNAR1+IFNAR2 (secreted signaling; KEGG: hsa04060)
15. IFNA16 -> IFNAR1+IFNAR2 (secreted signaling; KEGG: hsa04060)
16. IFNA17 -> IFNAR1+IFNAR2 (secreted signaling; KEGG: hsa04060)
17. IFNA21 -> IFNAR1+IFNAR2 (secreted signaling; KEGG: hsa04060)

Ligand-side genes: IFNA1 (Interferon alpha-1); IFNA10 (Interferon alpha-10); IFNA13 (Interferon alpha-13); IFNA14 (Interferon alpha-14); IFNA16 (Interferon alpha-16); IFNA17 (Interferon alpha-17); IFNA2 (Interferon alpha-2); IFNA21 (Interferon alpha-21); IFNA4 (Interferon alpha-4); IFNA5 (Interferon alpha-5); IFNA6 (Interferon alpha-6); IFNA7 (Interferon alpha-7); IFNA8 (Interferon alpha-8); IFNB1 (Interferon beta); IFNE (Interferon epsilon); IFNK (Interferon kappa); IFNW1 (Interferon omega-1)
Receptor genes: IFNAR1 (Interferon alpha/beta receptor 1); IFNAR2 (Interferon alpha/beta receptor 2)